Pathway: L-homocysteine biosynthesis
Organism: Pyrobaculum aerophilum (strain ATCC 51768 / DSM 7523 / JCM 9630 / CIP 104966 / NBRC 100827 / IM2)

Class: Amino-acid biosynthesis

Sub-pathway: L-homocysteine from S-adenosyl-L-homocysteine
Step 1 of 1: Adenosylhomocysteinase, gene ahcY (PAE3140), UniProt Q8ZTQ7, EC 3.13.2.1
  S-adenosyl-L-homocysteine + H2O = L-homocysteine + adenosine [RHEA:21708]
  Cofactors: NAD(+)
  Location: Cytoplasm
  Function: May play a key role in the regulation of the intracellular concentration of adenosylhomocysteine.
  Evidence for the pathway: by sequence model
